Organism: Homo sapiens

Regulation collected from pathway and interaction resources:
E2F4 (Transcription factor E2F4) regulates transcription of [this gene product] [HTRIdb; PMID 17531812]
Transcription factors without a cited paper, each regulates transcription of [this gene product]: GATA4 [HOCOMOCO, KEGG, DoRothEA confidence C]

Intercellular roles and location: adhesion, cell adhesion, intracellular, ligand, plasma membrane, tight junction, transmembrane

Target: CLDN14
Identifier: O95500
Protein name: Claudin-14